# N-acetylcysteine deacetylase
KEGG ortholog K21613
Symbol: scmP
EC: 3.5.1.-

## Functional classification
- KEGG Orthology (KO) > Brite Hierarchies > Protein families: metabolism > Peptidases and inhibitors
- Peptidases and inhibitors > Metallo peptidases > Family M20

## Genes in model organisms
- Bacillus subtilis subsp. subtilis 168: ytnL, yxeP

## Cross-references
- COG: COG1473

## References
- Yoshida K et al. Cloning and sequencing of a 23-kb region of the Bacillus subtilis genome between the iol and hut operons. DNA Res 2:295-301 (1995) PMID:8867804
- Niehaus TD et al. Identification of a metabolic disposal route for the oncometabolite S-(2-succino)cysteine in Bacillus subtilis. J Biol Chem 293:8255-8263 (2018) PMID:29626092
